RCHY1, ring finger and CHY zinc finger domain containing 1, E3 ubiquitin protein ligase (Homo sapiens)
============================================================

Lipid-related gene in the LIPID MAPS Proteome Database (LMP005343). Gene ID 25898. UniProt Q96PM5.

Synonyms: ARNIP; CHIMP; PIRH2; PRO1996; RNF199; ZCHY; ZNF363
Alternate names: RING finger and CHY zinc finger domain-containing protein 1; zinc finger, CHY-type; RING finger protein 199; zinc finger protein 363; E3 ubiquitin-protein ligase Pirh2; CH-rich interacting match with PLAG1; p53-induced protein with a RING-H2 domain; androgen-receptor N-terminal-interacting protein
Map Location: 4q21.1
EC Number: 6.3.2.-
Summary: The protein encoded by this gene has ubiquitin ligase activity. It mediates E3-dependent ubiquitination and proteasomal degradation of target proteins, including tumor protein 53, histone deacetylase 1, and cyclin-dependent kinase inhibitor 1B, thus regulating their levels and cell cycle progression. Alternatively spliced transcript variants encoding different isoforms have been described for this gene. [provided by RefSeq, Jun 2013]
Function: Mediates E3-dependent ubiquitination and proteasomal degradation of target proteins, including p53/TP53, P73, HDAC1 and CDKN1B. Preferentially acts on tetrameric p53/TP53. Monoubiquitinates the translesion DNA polymerase POLH. Contributes to the regulation of the cell cycle progression. Increases AR transcription factor activity. {ECO
Induction: Up-regulated during the S phase of the cell cycle. Expressed at low levels during G phase.
Pathway: Protein modification; protein ubiquitination.
Ptm: Subject to ubiquitination and proteasomal degradation. Interaction with PLAGL2 or KAT5 enhances protein stability.
Similarity: Contains 1 CHY-type zinc finger. {ECO
Similarity: Contains 1 CTCHY-type zinc finger.
Similarity: Contains 1 RING-type zinc finger.
Subcellular Location: Nucleus. Nucleus speckle. Cytoplasm.
Subunit: Monomer and homodimer. Interacts with AR, p53/TP53, MDM2, HDAC1, KAT5, PLAG1, PLAGL2, CDKN1B, COPE, UBE2D2 and GORAB/NTKLBP1. {ECO
KEGG pathways: Measles; p53 signaling pathway; Ubiquitin mediated proteolysis
Reactome pathways: Antigen processing: Ubiquitination & Proteasome degradation
GO function: ligase activity (IEA); p53 binding (IPI); protein homodimerization activity (IPI); ubiquitin-protein transferase activity (IDA); zinc ion binding (IDA)
GO process: positive regulation of proteasomal ubiquitin-dependent protein catabolic process (IDA); positive regulation of protein ubiquitination (IDA); protein autoubiquitination (IDA); protein ubiquitination (IDA); protein ubiquitination involved in ubiquitin-dependent protein catabolic process (IDA)
GO component: cytoplasm (IDA); nucleus (IDA); ubiquitin ligase complex (IDA)
Domains: Rubredoxin-type_fold; Zinc finger, CHY-type; Zinc finger, CTCHY-type; Zinc finger, RING/FYVE/PHD-type; Zinc finger, RING-type